Casini2022 - genome scale metabolic model (iMTD22IC) of Methanothermobacter thermautotrophicus Delta H (BioModels MODEL2211290001): Methanogenesis: Formate
Organism: Methanothermobacter thermautotrophicus str. Delta H
1 reaction and 2 genes.

1. FDH:Formate dehydrogenase, F420 reducing energy metabolism (FDH_F420), EC 1.17.98.3
   formate + oxidized coenzyme F420 (8-hydroxy-5-deazaflavin) + 2 Intracellular proton, H+_c <=> CO2 + reduced coenzyme F420 (8-hydroxy-5-deazaflavin)  (cytosol)
   Genes: ISG35_05410 and ISG35_05415
   KEGG R10797

Genes: ISG35_05410, ISG35_05415